Text mining of the figure suggests these Mus musculus genes: Cd9, da, Stat3

Caption: Schematic illustration of the potential protective effects of angelicin in osteoarthritis development. Angelicin increased the phosphorylation of STAT3 and activated M2 macrophage polarization with the presence of LPS and IFN-γ.
Paper: Angelicin Alleviates Post-Trauma Osteoarthritis Progression by Regulating Macrophage Polarization via STAT3 Signaling Pathway. Zhansong Tian, et al. Front Pharmacol. 2021;12:669213. PMC8223070, F5
Pathway figure: Angelicin Alleviates Post-Trauma Osteoarthritis Progression by Regulating Macrophage Polarization via STAT3 Signaling Pathway
